# (Gal)2 (GlcNAc)2 (S)2
KEGG glycan G01977

[Properties]
* Mass: 908.8
* Composition: (Gal)2 (GlcNAc)2 (S)2

[Reactions]
* UDP-N-acetyl-D-galactosamine + G01977 <=> UDP + G13024 (R07615, EC 2.4.1.-)
* G01945 + H2O <=> G01977 + Sulfate (R07806, EC 3.1.6.4)
* G01977 + H2O <=> G13073 + D-Galactose (R07807, EC 3.2.1.23)

[Pathways]
* Glycosaminoglycan degradation (map00531)
* Metabolic pathways (map01100)

[Modules]
* Keratan sulfate degradation (M00079)

[Cross-references]
* CCSD
* :
* 30939
* 37417
* 42711
* GlyTouCan:
* G71561JP
* JCGGDB:
* JCGG-STR009107
